MetR regulon
Laribacter hongkongensis HLHK9, RegPrecise 3

Biological process: Methionine biosynthesis
Effector: Homocysteine
Regulator family: LysR
Regulator locus tag: LHK_00468
Regulog: MetR - Various betaproteobacteria
Regulator type: Transcription factor
Regulation mode: repressor (activator)
Size: 2 genes in 2 operons
Method: comparative genomics reconstruction; positions are relative to the first gene's start codon

Regulated operons:
- metE. Sites: ATGAATAAAATTCAT at -97 (score 5.8); ATGAAATAAAACCAT at -76 (score 4.3). Genes: metE (LHK_00469): 5-methyltetrahydropteroyltriglutamate--homocysteine methyltransferase (EC 2.1.1.14).
- metR. Sites: ATGGTTTTATTTCAT at 10 (score 4.3); ATGAATTTTATTCAT at 31 (score 5.8). Genes: metR (LHK_00468): Homocysteine-responsive transcriptional regulator of methionine metabolism, LysR family.
